unm_tm107 (ZFIN:ZDB-GENE-070117-511)
GO-CAM causal activity model. Organism: Danio rerio.

Annotated activities:
- ZDB-GENE-070117-511 acts causally upstream of or within developmental pigmentation [mutant phenotype: PMID 9007256]